Drug: Tolonidine (INN)
KEGG drug D07168

[Properties]
  Formula: C10H12ClN3
  Exact mass: 209.0720
  Mol weight: 209.67

[Efficacy]
  Antihypertensive

[Class]
  Cardiovascular agent
  DG01738  Centrally-acting antiadrenergic

[Classification]
  Anatomical Therapeutic Chemical (ATC) classification > C CARDIOVASCULAR SYSTEM > C02 ANTIHYPERTENSIVES > C02A ANTIADRENERGIC AGENTS, CENTRALLY ACTING > C02AC Imidazoline receptor agonists > C02AC04 Tolonidine
  Drug groups > Cardiovascular agent > DG01738  Centrally-acting antiadrenergic

[Comment]
  Imidazoline (clonidine type) derivative
  ATC code: C02AC04

[Cross-references]
  CAS: 4201-22-3
  PubChem: 51091507
  LigandBox: D07168
  NIKKAJI: J9.617B
